Candidate Homo sapiens genes, from OCR of the figure and alias matching: MST1, PAK1, CDK1, CDK2

Caption: FOXO regulation by phosphorylation. Signals from various sources induce signalling pathways to regulate FOXO activity. Insulin signalling pathway induces Akt-mediated FOXO inhibition and facilitates 14-3-3 protein binding and nuclear exclusion. Subsequently, the cytoplasmic FOXO is ubiquitinated by SKP2 for protein degradation. This 14-3-3-bound FOXO can be rescued by JNK phosphorylation and PP2A dephosphorylation. Stress-activated p38, JNK and PERK promote FOXO transcriptional activity. In parallel, AMP sensor detects low intracellular energy and promotes FOXO via AMPK phosphorylation. However, stress-activated ERK inhibits FOXO activity by promoting MDM2-mediated polyubiquitination
Paper: FOXO transcription factor family in cancer and metastasis. Yannasittha Jiramongkol, et al. Cancer Metastasis Rev. 2020;39(3):681-709. PMC7497309, F2
Pathway figure: FOXO regulation by phosphorylation
